Pathway figure: Mitochondria generate ATP, by means of the ETC and the oxidative phosphorylation system (OXPHOS)
Paper: Study of respiratory chain dysfunction in heart disease. Seyyed Hossein Hassanpour, et al. J Cardiovasc Thorac Res. 2018;10(1):1-13. PMC5913686, F1

Caption: Mitochondria generate ATP, by means of the ETC and the oxidative phosphorylation system (OXPHOS). The proteins involved in this process are located in the mitochondrial inner membrane (MIM) and collectively referred to as the respiratory chain (RC) (). Acetyl CoA generated from glycolysis and from fatty acid beta oxidation (FAO) enters the tricarboxylic acid cycle (TCA). The TCA cycle, glycolysis and FAO all generate high energy electrons in the form of NADH (nicotinamide adenine dinucleotide). These electrons are then passed along the ETC in a series of redox reactions. The ETC comprises 5 protein complexes and two shuttles (). NADH passes an electron to complex I (NADH dehydrogenase) and this in turn passes the electron through a shuttle coenzyme Q (Ubiquinone) to complex III (cytochrome b-c1). Another source of high energy electrons for complex III stems from FADH2 which is generated in the TCA cycle by succinate dehydrogenase which is both a TCA cycle component and a component of the ETC complex II. The final common pathway through complex III transfers electrons to another electron carrier, cytochrome C, which in turn passes its electrons to complex IV (cytochrome oxidase). Finally the energy depleted electron (in the form of hydrogen) is accepted by molecular oxygen, completely reducing it to form water. This series of redox reactions releases energy which drives the extrusion of protons outwards through complexes I, III, and IV to create an electrochemical gradient across the inner mitochondrial membrane. This gradient in turn drives the phosphorylation of ADP to ATP by ATP synthase (complex V), . This reaction is reversible and during severe ischaemia large amounts of ATP may be ‘wasted’ in maintaining the electrochemical gradient via the dephosphorylation of ATP. However OXPHOS is not fully efficient and even under physiological conditions some of the energy is dissipated as heat. This is due to proton leak from the inter mitochondrial membrane space into the matrix through uncoupling proteins (UCPs), adenine nucleotide translocase (ANT) or non-specific membrane proton slippage (). This non-ATPase related loss of trans-membrane potential makes ATP production by OXPHOS less efficient (less ATP produced per oxygen molecule consumed). ANT catalyses the exchange of ADP and ATP between cytosol and mitochondria, but it also contributes to proton leak. UCP 2 and UCP3 are found in human cardiac muscle and their expression correlated positively with plasma free fatty acid concentrations. Their activities are increased by reactive oxygen species (ROS) (). Physiological uncoupling of OXPHOS may decrease excessive ROS production and reduce oxidative damage (‘Uncoupling to survive’). Indeed rather than thermogenesis, this may be the major physiological role of uncoupling. Approximately 20%-30% of resting cellular energy expenditure dissipates as heat due to proton leak. In a negative feedback cycle ROS induced uncoupling leads in turn to suppression of ROS production by the ETC (). The decreased trans-membrane potential (ΔѰ) regulates the ETC redox state, which in turn suppresses superoxide anion production by complexes Ⅰ and III. Superoxide production (O2-) is related to electron leak, which is closely interlinked with proton leak regulation. Electron leak can occur when electrons exit the ETC early before their final reduction to water to form superoxide instead. Under experimental conditions a high ΔѰ (or ΔpH) can reverse the electron transport at complex Ⅰ, reducing NAD+ to NADH and forming superoxide. An uncoupling induced decrease in the proton gradient reduces the reverse electron transport and the superoxide production at complex I. Mitochondria are thus both sources (complex Ⅰ and III) and targets of reactive oxygen and nitrogen species (ROS and RNS). Electron slippage at complexes I and III lead to incomplete reduction of molecular oxygen to form superoxide. At non-pathological levels ROS play important functions in cellular signalling. However when oxidative stress is increased the associated mtDNA damage may further enhance ROS production, resulting in a vicious cycle.
